CTP biosynthesis via de novo pathway in Psychrobacter arcticus (strain DSM 17307 / VKM B-2377 / 273-4)

Class: Pyrimidine metabolism

Sub-pathway: UDP from UMP (UMPK route)
Step 1 of 1: Uridylate kinase, gene pyrH (Psyc_1535), UniProt Q4FRH5, EC 2.7.4.22
  UMP + ATP = UDP + ADP [RHEA:24400]
  Regulation: Inhibited by UTP.
  Location: Cytoplasm
  Evidence for the pathway: by sequence model

Sub-pathway: CTP from UDP
Step 2 of 2: CTP synthase, gene pyrG (Psyc_1641), UniProt Q4FR69, EC 6.3.4.2
  UTP + L-glutamine + ATP + H2O = CTP + L-glutamate + ADP + phosphate + 2 H(+) [RHEA:26426]
  L-glutamine + H2O = L-glutamate + NH4(+) [RHEA:15889]
  UTP + NH4(+) + ATP = CTP + ADP + phosphate + 2 H(+) [RHEA:16597]
  Regulation: Allosterically activated by GTP, when glutamine is the substrate; GTP has no effect on the reaction when ammonia is the substrate. The allosteric effector GTP functions by stabilizing the protein conformation that binds the tetrahedral intermediate(s) formed during glutamine hydrolysis. Inhibited by the product CTP, via allosteric rather than competitive inhibition.
  Evidence for the pathway: by sequence model
